EC 1.1.1.21: aldose reductase (BRENDA) (part 15 of 17)
Reaction: alditol + NAD(P)+ = aldose + NAD(P)H + H+

Protein in Mus musculus: studied in [Kaneko 2005, Ramana 2006b, Ramana 2007, Qiu 2008, Fu 2007, Qiu 2013, Sonowal 2021, Thiagarajan 2017]; apolipoprotein E-null mice [Srivastava 2009]; Akr1b1 (P45376) [Takashima 2011, Baba 2013, Li 2014, Zhang 2016]; Akr1b1 (P45376) (CX3CR1GFP mice carrying aldose reductase mutant alleles) [Chang 2016]
Natural substrates and products in Mus musculus: D-glucose + NADPH + H+ -> sorbitol + NADP+ (the aldose reductase polyol pathway pathway and advanced glycation end products, AGEs, are involved in myocardial ischemic injury in diabetis, mechanisms implicated in polyol pathwaylinked functional abnormalities include myoinositol depletion and associated impaired phosphatidylinositol metabolism, osmotic imbalance due to accumulation of sorbitol, and decreased availability of NADPH) [Kaneko 2005]; aldose + NADPH + H+ -> alditol + NADP+ (the enzyme mediates the lipopolysaccharide-induced release of inflammatory mediators in macrophages, overview, inhibition of the aldehyde-metabolizing enzyme modulates NF-kappaB-dependent activation of inflammatory cytokines and chemokines in mouse serum, liver, heart, and spleen, overview) [Ramana 2006b]; aldose reductase plays an important role in the regulation of hepatic peroxisome proliferator-activated receptor alpha phosphorylation and activity and lipid homeostasis [Qiu 2008]; aldose + NADPH + H+ -> alditol + NADP+ [Baba 2013]; reduction of carnosine-propanal conjugates in murine tissues, overview [Baba 2013]; glyceraldehyde + NADPH + H+ -> glycerol + NADP+ [Li 2014]; 4-hydroxynonenal + NADPH + H+ -> 4-hydroxynonanol + NADP+ [Zhang 2016]; D-glucose + NADPH + H+ -> sorbitol + NADP+ [Zhang 2016]
Substrates and products in Mus musculus: D-glucose + NADPH + H+ -> sorbitol + NADP+ [Kaneko 2005]; aldose + NADPH + H+ -> alditol + NADP+ [Ramana 2006b]
Cofactors in Mus musculus: NADPH (dependent on) [Kaneko 2005, Li 2014]; NADPH [Ramana 2006b, Baba 2013, Qiu 2013]
Inhibitors (-) in Mus musculus: inhibition of the aldehyde-metabolizing enzyme modulates NF-kappaB-dependent activation of inflammatory cytokines and chemokines in mouse serum, liver, heart, and spleen, overview [Ramana 2006b]; sorbinil [Ramana 2006b, Srivastava 2009, Chang 2016]; sorbinil (inhibition of aldose reductase suppresses lipopolysaccharide-stimulated production of nitric oxide and over-expression of inducible nitric oxide synthase. Inhibition also prevents the lipopolysaccaride-induced apoptosis, cell cycle arrest, activation of caspase-3, downregulation of Bcl-xl and up-regulation of Bax and Bak in macrophages) [Ramana 2007]; Tolrestat (inhibition of aldose reductase suppresses lipopolysaccharide-stimulated production of nitric oxide and over-expression of inducible nitric oxide synthase. Inhibition also prevents the lipopolysaccaride-induced apoptosis, cell cycle arrest, activation of caspase-3, downregulation of Bcl-xl and up-regulation of Bax and Bak in macrophages) [Ramana 2007]; zopolrestat (inhibition of aldose reductase suppresses lipopolysaccharide-stimulated production of nitric oxide and over-expression of inducible nitric oxide synthase. Inhibition also prevents the lipopolysaccaride-induced apoptosis, cell cycle arrest, activation of caspase-3, downregulation of Bcl-xl and up-regulation of Bax and Bak in macrophages) [Ramana 2007]; zopolrestat [Qiu 2008]; fidarestat (inhibition of enzyme in neural stem cells exposed to high glucose concentration results in decrease of oxidative stress, restoration of cell viability and proliferation, and reduction of apoptotic cell death. Inhibition attenuates the down-regulation of glucose transporter 1 expression) [Fu 2007]; Tolrestat [Srivastava 2009]; 1-O-Galloyl-beta-D-glucose (i.e. beta-glucogallin or BGG, a major component of the Emblica officinalis medicinal plant, and a stable, potent, and specific inhibitor of aldose reductase, noncompetitive inhibition through binding the active site of AKR1B1, occupying both the anionic and the specificity pockets) [Li 2014]; no inhibition by the triazole 1-(beta-D-glucopyranosyl)-4-(3,4,5-trihydroxyphenyl)-1,2,3-triazole, the amide N-phenylacetyl beta-D-glucopyranosylamine, and the glycosides of beta-glucogallin, 2-(3,4,5-trihydroxyphenyl)ethyl beta-D-glucopyranoside, [1-(3,4,5-trihydroxybenzyl)-1,2,3-triazole-4-yl]methyl beta-D-glucopyranoside, and 3-(3,4,5-trihydroxyphenyl)propyl beta-D-glucopyranoside, synthesis and evaluation, overview [Li 2014]; N-galloyl beta-D-glucopyranosylamine [Li 2014]
Inhibitors (-) in Mus musculus: fidarestat [Zhang 2016]; fidarestat (fidarestat decreases doxorubicin-induced upregulation of CD11b in THP-1 monocytes. Fidarestat attenuates doxorubicin-induced upregulation of IL-6, IL-1bta, and Nos2 in murine BMDM. Fidarestat also attenuates doxorubicin-induced activation and infiltration of multiple subsets of inflammatory immune cells identified by expression of markers CD11b+, CD11b+F4/80+, Ly6C+CCR2high, and Ly6C+CD11b+ in the mouse spleen and liver. Upregulation of markers of mitochondrial biogenesis PGC-1alpha, COX IV, TFAM, and phosphorylation of AMPKalpha1 (Ser485) is observed in THP-1 cells and livers of mice treated with doxorubicin in combination with fidarestat) [Sonowal 2021]
Function in Mus musculus: physiological function (aldose reductase metabolizes both free and phospholipid aldehydes and exacerbates atherosclerotic lesion formation, increase in lesion area attributable to inhibition of the enzyme or deletion of the gene encoding the enzyme occurs in both male and female mice, phenotype of enzyme-deficient male and female mice with increases in arterial lesions, macrophage accumulation and interstitial fibrosis, and decreases smooth muscle cell content of arterial lesions, detailed overview) [Srivastava 2009]; malfunction (lipopolysacchride-induced RMG activation and migration into the inner nuclear layer or outer nuclear layer is largely prevented by enzyme inhibitors or in aldose reductase null mice, or is exacerbated in transgenic mice that over-express the enzyme) [Chang 2016]; physiological function (aldose reductase regulates cytokine and chemokine production in the eye and mediates retinal microglia activation, role of the enzyme in RMG activation and migration in vivo, overview. Retinal microglia (RMG) are one of the major immune cells in charge of surveillance of inflammatory responses in the eye. In the absence of an inflammatory stimulus, RMG reside predominately in the ganglion layer and inner or outer plexiform layers. Under stress RMG become activated and migrate into the inner nuclear layer or outer nuclear layer. Activated RMG in cell culture secrete pro-inflammatory cytokines in a manner sensitive to downregulation by aldose reductase inhibitors. Aldose reductase expression in retinal microglia may contribute to the proinflammatory phenotypes common to various eye diseases such as uveitis and diabetic retinopathy) [Chang 2016]; malfunction (carnosine-propanals are converted to carnosine-propanols in the lysates of heart, skeletal muscle, and brain tissue from wild-type but not AR-null mice. In comparison with wild-type mice, the urinary excretion of carnosine-propanols is decreased in AR-null mice, overview) [Baba 2013]; physiological function (lipid peroxidation generates unsaturated aldehydes, such as acrolein, that form conjugates with histidyl dipeptides.Carnosine-aldehyde conjugates form covalent adducts with proteins and are reduced by aldose reductase. Detoxification of carnosine-aldehyde by aldose reductase prevents protein carnosinylation. Aldose reductase prevents tissue injury due to aldehyde-carnosine conjugates. Carnosine-propanals are converted to carnosine-propanols in the lysates of heart, skeletal muscle, and brain tissue from wild-type but not AR-null mice. Role of aldose reductase as a critical regulator of protein carnosinylation and carnosine-mediated tissue protection, overview) [Baba 2013]
Function in Mus musculus: evolution (aldose reductase (AKR1B1) is a member of the aldo-keto reductase superfamily) [Li 2014]; metabolism (AKR1B1 functions in the polyol pathway as an NADPH-dependent enzyme, catalyzing the reduction of glucose to sorbitol, which is then converted to fructose by sorbitol dehydrogenase) [Li 2014]; evolution (aldose reductase belongs to the aldoketo reductase superfamily, which includes several enzymes that catalyze oxidation and reduction reactions involved in various cellular processes) [Zhang 2016]; malfunction (enzyme deficiency-induced microglia/macrophages induce the M2 rather than the M1 response (classically activated pro-inflammatory (M1) or alternatively activated anti-inflammatory (M2) cells) and promote locomotion recovery after spinal cord injury in mice. In the in vitro experiments, microglia cell lines (N9 or BV2) are treated with the enzyme inhibitor fidarestat. Enzyme inhibition causes 4-hydroxynonenal accumulation, which induces the phosphorylation of the cAMP response element-binding. Enzyme deficiency causes NF-kappaB downregulation and CREB upregulation after spinal cord injury in mice) [Zhang 2016]; metabolism (aldose reductase is the only enzyme responsible for reducing glucose to sorbitol in the polyol pathway of glucose metabolism) [Zhang 2016]; physiological function (aldose reductase regulates microglia/macrophages polarization through the cAMP response element-binding protein after spinal cord injury in mice, mechanism, overview) [Zhang 2016]; malfunction (enzyme knockdown reduces the development of diet-induced liver fibrosis) [Qiu 2013]; physiological function (aldose reductase catalyzes the rate-limiting reduction of glucose to sorbitol with the aid of cofactor NADPH. The enzyme induces elevations on the level of CYP2E1 expression, reactive oxygen species, mRNA expression of TNF-alpha, and IL-6, confirmed in AML12 hepatocytes. The enzyme is involved in the development of methionine-choline-deficient diet-induced steatohepatitis in diabetic db/db mice, and plays a role in the development of diabetic complications. The enzyme alleviates the diet-induced (via methionine-choline-deficient (MCD) diet) liver inflammation and fibrosis in db/db mice, probably through dampening CYP2E1 mediated-oxidative stress and ameliorating the expression of pro-inflammatory cytokines) [Qiu 2013]
Expression in Mus musculus: up-regulated (lippolysaccharide, from Salmonella enterica serotype typhimurium, induces the enzyme in mouse retina) [Chang 2016]; up-regulated (expression of enzyme aldose reductase is upregulated in microglia/macrophages after spinal cord injury in wild-type mice. In enzyme knockout mice, spinal cord injury leads to smaller injury lesion areas compared to wild-type) [Zhang 2016]
Source tissue in Mus musculus: heart (very low enzyme expression and activity in mice) [Kaneko 2005]; macrophage [Ramana 2006b, Li 2014, Zhang 2016]; RAW-264.7 cell (macrophage cell line) [Ramana 2006b]; RAW-264.7 cell (inhibition or RNA interference ablation of aldose reductase suppresses lipopolysaccharide-stimulated production of nitric oxide and over-expression of inducible nitric oxide synthase. Inhibition also prevents the lipopolysaccaride-induced apoptosis, cell cycle arrest, activation of caspase-3, downregulation of Bcl-xl and up-regulation of Bax and Bak in macrophages) [Ramana 2007]; AML-12 cell [Qiu 2008]; embryo [Fu 2007]; neural stem cell [Fu 2007]; aorta [Srivastava 2009]; blood vessel [Srivastava 2009]; smooth muscle [Srivastava 2009]; eye [Chang 2016]; microglia (from retinal cell) [Chang 2016]; retina (whole retina and ocular tissue cryo sections) [Chang 2016]; brain [Baba 2013]; heart [Baba 2013]; skeletal muscle [Baba 2013]; lens [Li 2014]; RAW-264.7 cell [Li 2014]; astrocyte [Zhang 2016]; BV-2 cell [Zhang 2016]; cerebral cortex [Zhang 2016]; microglia [Zhang 2016]; N-9 cell [Zhang 2016]; hepatocyte [Qiu 2013]
Variants in Mus musculus: inhibition or RNA interference ablation of aldose reductase suppresses lipopolysaccharide-stimulated production of nitric oxide and over-expression of inducible nitric oxide synthase. Inhibition also prevents the lipopolysaccaride-induced apoptosis, cell cycle arrest, activation of caspase-3, downregulation of Bcl-xl and up-regulation of Bax and Bak in macrophages [Ramana 2007]; aldose reductase overexpression causes strong suppression of peroxisome proliferator-activated receptor alpha/delta activity together with significant down-regulation of mRNA expression for acetyl-CoA oxidase and carnitine palmitoyltransferase-1. Suppressive effects are attenuated by the selective aldose reductase inhibitor zopolrestat. Aldose reductase overexpression greatly increases the levels of phosphorylated peroxisome proliferator-activated receptor alpha and ERK1/2. Aldose reductase-induced suppression of peroxisome proliferator-activated receptor alpha activity is attenuated by treatment with an inhibitor for ERK1/2 but not that for phosphoinositide 3-kinase, p38, or JNK [Qiu 2008]; recombinant enzyme overexpression elevates RMG activation in retina [Chang 2016]; construction of enzyme knockout mutant mice [Zhang 2016]
Subunits in Mus musculus: monomer [Kaneko 2005]
pH optimum in Mus musculus: 7.5 (assay at) [Ramana 2006b]
Temperature optimum in Mus musculus: 30 °C (assay at) [Ramana 2006b]
Crystal structure in Mus musculus: in complex with NADPH, to 2.4 A resolution. Space group P412121 or P43212 [Takashima 2011]
Cloning in Mus musculus: expression in AML12 cell [Qiu 2008]; expression in Escherichia coli [Takashima 2011]; recombinant expression of GFP-tagged enzyme in retina [Chang 2016]; gene AKR1B1, quantitative real-time PCR enzyme expression analysis in wild-type and mutant mice [Zhang 2016]; gene AKR1B1, quantitative real-time PCR enzyme expression analysis, recombinant expression of FLAG-tagged enzyme in AML12 cells [Qiu 2013]
Application in Mus musculus: medicine (inhibition of AR may be a significant therapeutic approach in preventing bacterial endotoxin-induced sepsis and tissue damage) [Ramana 2006b]; medicine (in streptozotocin-diabetic mice, aldose reductase inhibitor treatment or genetic deficiency of aldose reductase result in significant dephosphorylation of both peroxisome proliferator-activated receptor alpha and ERK1/2) [Qiu 2008]; medicine (inhibition of enzyme in neural stem cells exposed to high glucose concentration results in decrease of oxidative stress, restoration of cell viability and proliferation, and reduction of apoptotic cell death. Inhibition attenuates the down-regulation of glucose transporter 1 expression) [Fu 2007]; medicine (fidarestat decreases doxorubicin-induced upregulation of CD11b in THP-1 monocytes. Fidarestat attenuates doxorubicin-induced upregulation of IL-6, IL-1bta, and Nos2 in murine bone-marrow derived macrophages. Fidarestat also attenuates doxorubicin-induced activation and infiltration of multiple subsets of inflammatory immune cells identified by expression of markers CD11b+, CD11b+F4/80+, Ly6C+CCR2high, and Ly6C+CD11b+ in the mouse spleen and liver. Upregulation of markers of mitochondrial biogenesis PGC-1alpha, COX IV, TFAM, and phosphorylation of AMPKalpha1 (Ser485) is observed in THP-1 cells and livers of mice treated with doxorubicin in combination with fidarestat) [Sonowal 2021]; medicine (mice devoid of AKR1B3 and exposed to acute occlusion of the left anterior descending coronary artery display reduced infarct size and improved functional recovery at 48 hours compared to wild-type mice. The cardioprotection observed in AKR1B3 null mice is linked to acute activation of the beta-catenin pathway and consequent activation of mesenchymal markers and genes linked to fibrotic remodeling. The increased activity of the beta-catenin pathway at 48 hours of recovery is not observed at 28 days post-infarction. In ex vivo studies, inhibition of beta-catenin blocks the cardioprotection observed in AKR1B3 null mice hearts) [Thiagarajan 2017]
Names used in Mus musculus: aldose reductase [Kaneko 2005, Ramana 2006b, Srivastava 2009, Chang 2016, Baba 2013, Li 2014, Zhang 2016, Qiu 2013]; AR [Kaneko 2005]; AKR1B3 [Ramana 2006b, Takashima 2011, Thiagarajan 2017]; AKR1B1 (gene name, UniProt) [Chang 2016]; AKR1B1 [Li 2014, Zhang 2016]

Protein in Euonymus japonicus: studied in [Negm 1986]
Natural substrates and products in Euonymus japonicus: aldose + NAD(P)H <=> alditol + NAD(P)+ (wide specificity) [Negm 1986]; D-galactose + NADPH <=> ? [Negm 1986]
Substrates and products in Euonymus japonicus: 2-D-deoxygalactose + NADPH <=> ? [Negm 1986]; 2-deoxyribose + NADPH <=> ? [Negm 1986]; 3-pyridinecarboxaldehyde + NADPH + H+ <=> 3-pyridinemethanol + NADP+ [Negm 1986]; 4-nitrobenzaldehyde + NAD(P)H -> 4-nitrobenzyl alcohol + NAD(P)+ [Negm 1986]; 4-pyridinecarboxaldehyde + NADPH + H+ <=> 4-pyridinemethanol + NADP+ [Negm 1986]; acetaldehyde + NAD(P)H + H+ -> ethanol + NAD(P)+ [Negm 1986]; alditol + NAD(P)+ <=> aldose + NAD(P)H [Negm 1986]; benzaldehyde + NAD(P)H -> benzyl alcohol + NAD(P)+ [Negm 1986]; butyraldehyde + NAD(P)H -> butanol + NAD(P)+ [Negm 1986]; D-erythrose + NAD(P)H -> erythritol + NAD(P)+ [Negm 1986]; D-galactose + NAD(P)H <=> dulcitol + NAD(P)+ [Negm 1986]; DL-glyceraldehyde + NAD(P)H <=> glycerol + NAD(P)+ [Negm 1986]; glycoaldehyde + NADPH -> ethylene glycol + NADP+ [Negm 1986]; glyoxal + NADPH -> ? [Negm 1986]; hexanal + NADPH + H+ <=> hexanol + NADP+ [Negm 1986]; L-arabinose + NAD(P)H <=> L-arabitol + NAD(P)+ [Negm 1986]; methylglyoxal + NADPH -> ? (i.e. pyruvaldehyde) [Negm 1986]; requirement for a free aldehyde group [Negm 1986]; n-pentanal + NAD(P)H + H+ -> n-pentanol + NAD(P)+ [Negm 1986]; phenylglyoxal + NAD(P)H -> ? [Negm 1986]; propionaldehyde + NAD(P)H -> propanol + NAD(P)+ [Negm 1986]; pyridinecarboxaldehyde + NAD(P)H -> pyridylmethanol + NAD(P)+ (2-, 3- and 4-pyridinecarboxaldehyde) [Negm 1986]
Cofactors in Euonymus japonicus: NADPH [Negm 1986]
Metals and ions in Euonymus japonicus: Li2SO4 (200 mM: inhibition) [Negm 1986]
Inhibitors (-) in Euonymus japonicus: 1,10-phenanthroline [Negm 1986]; 2,2'-dipyridyl [Negm 1986]; 5,5-diphenylhydantoin [Negm 1986]; glycerol (uncompetitive to DL-glyceraldehyde) [Negm 1986]; hydroxylamine [Negm 1986]; iodoacetamide (slight) [Negm 1986]; Li2SO4 (200 mM: inhibition) [Negm 1986]; N-ethylmaleimide [Negm 1986]; NADP+ (competitve to NADPH) [Negm 1986]; p-hydroxymercuribenzoate [Negm 1986]; Phenobarbital [Negm 1986]; pyrazole (slight) [Negm 1986]
KM in Euonymus japonicus: 0.003 mM for 4-nitrobenzaldehyde [Negm 1986]; 0.004 mM for 4-Pyridinecarboxaldehyde [Negm 1986]; 0.01-0.015 mM for NADPH [Negm 1986]; 0.034 mM for hexanal [Negm 1986]; 0.046 mM for 3-Pyridinecarboxaldehyde [Negm 1986]; 0.087 mM for n-Pentanal [Negm 1986]; 0.099 mM for 2-pyridinecarboxaldehyde [Negm 1986]; 0.295 mM for benzaldehyde [Negm 1986]; 0.444 mM for Butyraldehyde [Negm 1986]; 0.68 mM for Phenylglyoxal [Negm 1986]; 1.8 mM for glycoaldehyde [Negm 1986]; 3.4 mM for DL-glyceraldehyde [Negm 1986]; 10.6 mM for 2-deoxygalactose [Negm 1986]; 17.5 mM for 2-Deoxyribose [Negm 1986]; 18.9 mM for Glyoxal [Negm 1986]; 28.1 mM for D-erythrose [Negm 1986]; 227.1 mM for D-galactose [Negm 1986]; 287.2 mM for L-arabinose [Negm 1986]
Specific activity in Euonymus japonicus: 5.24 µmol/min/mg [Negm 1986]
Source tissue in Euonymus japonicus: leaf [Negm 1986]
Subunits in Euonymus japonicus: dimer (2 * 36000, SDS-PAGE) [Negm 1986]
Molecular weight in Euonymus japonicus: 36000 Da (2 * 36000, SDS-PAGE) [Negm 1986]; 67000 Da (gel filtration) [Negm 1986]
pH optimum in Euonymus japonicus: 8 (phosphate buffer, Tris-HCl buffer, substrate: DL-glyceraldehyde 3-pyridine carboxaldehyde) [Negm 1986]; 8.6-9 (glycine-NaOH buffer, substrate: DL-glyceraldehyde 3-pyridine carboxaldehyde) [Negm 1986]

Protein in Yamadazyma tenuis: studied in [Nidetzky 2001, Neuhauser 1997]
Reaction and mechanism in Yamadazyma tenuis: alditol + NAD(P)+ = aldose + NAD(P)H + H+ (reaction mechanism) [Nidetzky 2001, Neuhauser 1997]
Substrates and products in Yamadazyma tenuis: 2-D-deoxy-2-fluoro-galactose + NADPH <=> ? [Nidetzky 2001]; 2-D-deoxygalactose + NADPH <=> ? [Nidetzky 2001]; 2-deoxy-2-fluoro-galactose + NADPH + H+ <=> ? [Nidetzky 2001]; acrolein + NADPH -> 2-propen-1-ol + NADP+ [Nidetzky 2001]; alditol + NAD(P)+ <=> aldose + NAD(P)H [Nidetzky 2001]; aldose + NAD(P)H <=> alditol + NAD(P)+ (wide specificity) [Nidetzky 2001, Neuhauser 1997]; D-galactose + NADPH + H+ <=> ? [Nidetzky 2001]; D-xylose + NAD(P)H <=> xylitol + NAD(P)+ [Nidetzky 2001, Neuhauser 1997]; DL-glyceraldehyde + NAD(P)H <=> glycerol + NAD(P)+ [Nidetzky 2001]; methylglyoxal + NADPH -> ? [Nidetzky 2001]; pentose + NADPH <=> pentitol + NADP+ [Nidetzky 2001, Neuhauser 1997]; propanal + NADPH + H+ <=> n-propanol + NADP+ [Nidetzky 2001]; xylitol + NAD(P)+ <=> D-xylose + NAD(P)H + H+ [Nidetzky 2001, Neuhauser 1997]; alditol + NAD(P)+ <=> aldose + NAD(P)H (10% oxidation activity compared to reduction reaction) [Neuhauser 1997]
Cofactors in Yamadazyma tenuis: NADH (used in vivo) [Nidetzky 2001]; NADPH (NADPH-specific, pro-4R hydrogen is transferred from the nicotinamide ring of the coenzyme to the substrate) [Nidetzky 2001]; NADH [Neuhauser 1997]; NADP+ (2.2fold higher activity than with NAD+) [Neuhauser 1997]; NADPH (5.3fold higher activity than with NAD(H)) [Neuhauser 1997]
Activators (+) in Yamadazyma tenuis: bovine serum albumin (10-15% increased activity) [Neuhauser 1997]; Na2SO4 [Neuhauser 1997]; Tween (Tween-20, Tween-80, Tween-100, each 0.1% (w/v)) [Neuhauser 1997]
Inhibitors (-) in Yamadazyma tenuis: pyridoxal 5'-phosphate (inhibits cofactor binding) [Nidetzky 2001]; zopolrestat [Nidetzky 2001]; AMP [Neuhauser 1997]; ATP [Neuhauser 1997]; dithiothreitol [Neuhauser 1997]; EDTA [Neuhauser 1997]; ionic detergents [Neuhauser 1997]; Mn2+ [Neuhauser 1997]; NADP+ [Neuhauser 1997]; pyridoxal 5'-phosphate [Neuhauser 1997]; Zn2+ [Neuhauser 1997]
KM in Yamadazyma tenuis: 2 mM for DL-glyceraldehyde [Nidetzky 2001]; 6.3 mM for methylglyoxal [Nidetzky 2001]; 13 mM for acrolein [Nidetzky 2001]; 76 mM for D-xylose [Nidetzky 2001]; 228 mM for D-galactose [Nidetzky 2001]; 365 mM for propanal [Nidetzky 2001]; brief investigation of steady state kinetic [Neuhauser 1997]
kcat in Yamadazyma tenuis: 0.183 s-1 for 2-deoxy-2-fluoro-galactose [Nidetzky 2001]; 0.283 s-1 for D-xylose [Nidetzky 2001]; 1.1 s-1 for D-galactose [Nidetzky 2001]; 2.4 s-1 for acrolein [Nidetzky 2001]; 13 s-1 for propanal [Nidetzky 2001]; 155 s-1 for DL-glyceraldehyde [Nidetzky 2001]; 266 s-1 for methylglyoxal [Nidetzky 2001]
Specific activity in Yamadazyma tenuis: 1.5 µmol/min/mg [Neuhauser 1997]; 28.64 µmol/min/mg (purified enzyme) [Neuhauser 1997]
Subunits in Yamadazyma tenuis: dimer (2 * 36000, SDS-PAGE) [Nidetzky 2001]; monomer (1 * 43000, SDS-PAGE) [Neuhauser 1997]
Molecular weight in Yamadazyma tenuis: 36000 Da (2 * 36000, SDS-PAGE) [Nidetzky 2001]; 80000 Da (gel filtration) [Nidetzky 2001]; 43000 Da (gel filtration) [Neuhauser 1997]
pH optimum in Yamadazyma tenuis: 6 (reduction of D-xylose, NADH) [Neuhauser 1997]; 8.9 (oxidation of xylitol, NAD+) [Neuhauser 1997]
pH range in Yamadazyma tenuis: 5-8 (below pH 5.0 and above pH 8.0 inactivation at 25°C within 3-6 days) [Neuhauser 1997]
Temperature optimum in Yamadazyma tenuis: 50 °C [Neuhauser 1997]
Temperature range in Yamadazyma tenuis: 25-50 °C [Neuhauser 1997]
Thermal stability in Yamadazyma tenuis: 30-35 °C (after 48 h incubation activity decreases) [Neuhauser 1997]
Stability in Yamadazyma tenuis: needs Tween for stability during purification [Nidetzky 2001]; 25°C, 0.3 M phosphate or Tris, pH 6.0, more than 2 months [Neuhauser 1997]

Protein in Galdieria sulphuraria: studied in [Gross 1997]
Natural substrates and products in Galdieria sulphuraria: pentose + NADPH + H+ <=> pentiol + NADP+ (with hexoses and sugar phosphates as substrate the activity is 5-10% of that with pentoses) [Gross 1997]; pentose + NADPH + H+ <=> pentiol + NADP+ (D-isoforms of pentoses show less than 10% activity compared to the L-isoforms) [Gross 1997]
Substrates and products in Galdieria sulphuraria: D-arabinose + NADPH <=> arabitol + NADP+ [Gross 1997]; D-fructose + NAD(P)H + H+ <=> D-arabino-hexitol + NAD(P)+ [Gross 1997]; D-fucose + NADPH <=> fucitol + NADP+ [Gross 1997]; D-galactose + NAD(P)H <=> dulcitol + NAD(P)+ [Gross 1997]; D-glucose + NAD(P)H <=> sorbitol + NAD(P)+ [Gross 1997]; D-lyxose + NADPH <=> arabitol + NADP+ [Gross 1997]; D-mannose + NAD(P)H <=> mannitol + NAD(P)+ [Gross 1997]; D-ribose + NAD(P)H <=> ribitol + NAD(P)+ [Gross 1997]; D-ribose + NADPH <=> adonitol + NADP+ [Gross 1997]; D-ribose 5-phosphate + NADPH <=> D-ribitol 5-phosphate + NADP+ [Gross 1997]; D-tagatose + NADPH <=> ? [Gross 1997]; D-xylose + NAD(P)H <=> xylitol + NAD(P)+ [Gross 1997]; D-xylose 5-phosphate + NADPH <=> D-xylitol 5-phosphate + NADP+ [Gross 1997]; DL-glyceraldehyde + NAD(P)H <=> glycerol + NAD(P)+ [Gross 1997]; hexanal + NADPH + H+ <=> hexanol + NADP+ [Gross 1997]; L-arabinose + NAD(P)H <=> L-arabitol + NAD(P)+ [Gross 1997]; L-arabinose + NADPH <=> arabitol + NADP+ [Gross 1997]; L-fucose + NADPH <=> fucitol + NADP+ [Gross 1997]; L-lyxose + NADPH <=> arabitol + NADP+ [Gross 1997]; L-rhamnose + NADPH <=> L-rhamnitol + NADP+ [Gross 1997]; L-ribose + NADPH <=> adonitol + NADP+ [Gross 1997]; L-sorbose + NADPH + H+ <=> L-sorbitol + NADP+ [Gross 1997]; L-xylose + NAD(P)H <=> L-xylitol + NAD(P)+ [Gross 1997]; pentose + NADPH <=> pentitol + NADP+ (with hexoses and sugar phosphates as substrate the activity was only 5-10% of that with pentoses) [Gross 1997]; xylitol + NAD(P)+ <=> D-xylose + NAD(P)H + H+ [Gross 1997]
Cofactors in Galdieria sulphuraria: NADP+ (NADP(H) dependent, no activity with NAD(H) in either directions) [Gross 1997]
KM in Galdieria sulphuraria: 9.6 mM for D-fructose [Gross 1997]; 22 mM for L-sorbose [Gross 1997]; 24.8 mM for D-tagatose [Gross 1997]; 24.9 mM for D-xylose-5-phosphate [Gross 1997]; 27 mM for D-xylose [Gross 1997]; 29.1 mM for D-ribose-5-phosphate [Gross 1997]; 42.9 mM for D-galactose [Gross 1997]; 47.3 mM for D-glucose [Gross 1997]; 52.3 mM for L-rhamnose [Gross 1997]; 53.4 mM for D-mannose [Gross 1997]; 59.3 mM for D-fucose [Gross 1997]; 80.7 mM for L-fucose [Gross 1997]; 120.5 mM for hexanal [Gross 1997]; 245 mM for L-ribose [Gross 1997]; 312.3 mM for L-Lyxose [Gross 1997]; 370.9 mM for D-ribose [Gross 1997]; 416.8 mM for L-arabinose [Gross 1997]; 446.7 mM for D-arabinose [Gross 1997]; 459.2 mM for L-Xylose [Gross 1997]; 479.2 mM for D-Lyxose [Gross 1997]; 730.2 mM for DL-glyceraldehyde [Gross 1997]
Specific activity in Galdieria sulphuraria: 17.1 µmol/min/mg (purified enzyme) [Gross 1997]
Subunits in Galdieria sulphuraria: dimer (2 * 40000, SDS-PAGE) [Gross 1997]
Molecular weight in Galdieria sulphuraria: 40000 Da (2 * 40000, SDS-PAGE) [Gross 1997]; 80000 Da (gel filtration) [Gross 1997]
pH optimum in Galdieria sulphuraria: 6.8 [Gross 1997]
pH range in Galdieria sulphuraria: 5.8-7.6 (59% activity at both threshold values) [Gross 1997]

Protein in Debaryomyces nepalensis: A0A0M4HL56 [Paidimuddala 2017]
Substrates and products in Debaryomyces nepalensis: 3-nitrobenzaldehyde + NADPH + H+ -> 3-nitrobenzyl alcohol + NADP+ [Paidimuddala 2017]; benzaldehyde + NADPH + H+ -> benzyl alcohol + NADP+ [Paidimuddala 2017]; D-arabinose + NADPH + H+ -> arabitol + NADP+ [Paidimuddala 2017]; D-galactose + NADPH + H+ -> D-galactitol + NADP+ [Paidimuddala 2017]; D-ribose + NADPH + H+ -> adonitol + NADP+ [Paidimuddala 2017]; D-xylose + NADPH + H+ -> D-xylitol + NADP+ [Paidimuddala 2017]; glyoxal + NADPH + H+ -> ? [Paidimuddala 2017]; isophthalaldehyde + NADPH + H+ -> ? [Paidimuddala 2017]; poor substrates: D-glucose, D-fructose. No substrate: D-mannose [Paidimuddala 2017]; pyridine-3-aldehyde + NADPH + H+ -> 3-pyridinemethanol + NADP+ [Paidimuddala 2017]
Cofactors in Debaryomyces nepalensis: NADPH (shows strict NADPH dependence) [Paidimuddala 2017]
Inhibitors (-) in Debaryomyces nepalensis: KCl (0.5 M, 76% residual activity, 1 M, 37% residual activity) [Paidimuddala 2017]; NaCl (0.5 M, 73% residual activity, 1 M, 29% residual activity) [Paidimuddala 2017]
KM in Debaryomyces nepalensis: 0.13 mM for NADPH (pH 7.0, 45°C) [Paidimuddala 2017]; 1.7 mM for 3-Nitrobenzaldehyde (pH 7.0, 45°C) [Paidimuddala 2017]; 2 mM for isophthalaldehyde (pH 7.0, 45°C) [Paidimuddala 2017]; 3.3 mM for benzaldehyde (pH 7.0, 45°C) [Paidimuddala 2017]; 4.5 mM for Pyridine-3-aldehyde (pH 7.0, 45°C) [Paidimuddala 2017]; 70 mM for Glyoxal (pH 7.0, 45°C) [Paidimuddala 2017]; 106 mM for D-xylose (pH 7.0, 45°C) [Paidimuddala 2017]; 110 mM for D-arabinose (pH 7.0, 45°C) [Paidimuddala 2017]; 377 mM for D-ribose (pH 7.0, 45°C) [Paidimuddala 2017]; 572 mM for D-galactose (pH 7.0, 45°C) [Paidimuddala 2017]
kcat in Debaryomyces nepalensis: 2-8 s-1 for isophthalaldehyde (pH 7.0, 45°C) [Paidimuddala 2017]; 7 s-1 for Pyridine-3-aldehyde (pH 7.0, 45°C) [Paidimuddala 2017]; 11 s-1 for benzaldehyde (pH 7.0, 45°C) [Paidimuddala 2017]; 40 s-1 for 3-Nitrobenzaldehyde (pH 7.0, 45°C) [Paidimuddala 2017]; 41 s-1 for Glyoxal (pH 7.0, 45°C) [Paidimuddala 2017]; 92 s-1 for D-ribose (pH 7.0, 45°C) [Paidimuddala 2017]; 106 s-1 for D-galactose (pH 7.0, 45°C) [Paidimuddala 2017]; 108 s-1 for D-xylose (pH 7.0, 45°C) [Paidimuddala 2017]; 163 s-1 for D-arabinose (pH 7.0, 45°C) [Paidimuddala 2017]
kcat/KM in Debaryomyces nepalensis: 0.2 mM-1 s-1 for D-galactose (pH 7.0, 45°C) [Paidimuddala 2017]; 0.24 mM-1 s-1 for D-ribose (pH 7.0, 45°C) [Paidimuddala 2017]; 0.58 mM-1 s-1 for Glyoxal (pH 7.0, 45°C) [Paidimuddala 2017]; 1 mM-1 s-1 for D-xylose (pH 7.0, 45°C) [Paidimuddala 2017]; 1.5 mM-1 s-1 for D-arabinose (pH 7.0, 45°C) [Paidimuddala 2017]; 1.6 mM-1 s-1 for Pyridine-3-aldehyde (pH 7.0, 45°C) [Paidimuddala 2017]; 3.3 mM-1 s-1 for benzaldehyde (pH 7.0, 45°C) [Paidimuddala 2017]; 12 mM-1 s-1 for isophthalaldehyde (pH 7.0, 45°C) [Paidimuddala 2017]; 24 mM-1 s-1 for 3-Nitrobenzaldehyde (pH 7.0, 45°C) [Paidimuddala 2017]; 728 mM-1 s-1 for NADPH (pH 7.0, 45°C) [Paidimuddala 2017]
Specific activity in Debaryomyces nepalensis: 80 µmol/min/mg (substrate D-xylose, pH 7.0, 45°C) [Paidimuddala 2017]
Subunits in Debaryomyces nepalensis: x * 36700, calculated from sequence [Paidimuddala 2017]
pH optimum in Debaryomyces nepalensis: 7 [Paidimuddala 2017]
pH range in Debaryomyces nepalensis: 6 (60% of maximum activity) [Paidimuddala 2017]; 8 (55 of maximum activity) [Paidimuddala 2017]
Temperature optimum in Debaryomyces nepalensis: 45 °C [Paidimuddala 2017]
Temperature range in Debaryomyces nepalensis: 50 °C (drastic loss of activity above) [Paidimuddala 2017]
Crystal structure in Debaryomyces nepalensis: homology modeling of structure, a uniform negative electrostatic potential exists over the protein surface [Paidimuddala 2017]
Cloning in Debaryomyces nepalensis: expression in Escherichia coli [Paidimuddala 2017]

References:
[Negm 1986] Negm, F.B. Purification and properties of an NADPH-aldose reductase (aldehyde reductase) from Euonymus japonica leaves (1986), Plant Physiol., 80, 972-977.
[Gross 1997] Gross, W.; Seipold, P.; Schnarrenberger, C. Characterization and purification of an aldose from the acidophilic and thermophilic red algae Galdiera sulphuraria (1997), Plant Physiol., 114, 231-236.
[Nidetzky 2001] Nidetzky, B.; Mayr, P.; Neuhauser, W.; Puchberger, M. Structural and functional properties of alsode xylose reductase from the D-xylose-metabolizing Candida tenuis (2001), Chem. Biol. Interact., 130-132, 583-595.
[Neuhauser 1997] Neuhauser, W.; Haltrich, D.; Kulbe, K.D.; Nidetzky, B. NAD(P)H-dependent aldose reductase from the xylose-assimilating yeast Candida tenuis (1997), Biochem. J., 326, 683-692.
[Kaneko 2005] Kaneko, M.; Bucciarelli, L.; Hwang, Y.C.; Lee, L.; Yan, S.F.; Schmidt, A.M.; Ramasamy, R. Aldose reductase and AGE-RAGE pathways: key players in myocardial ischemic injury (2005), Ann. N. Y. Acad. Sci., 1043, 702-709.
[Ramana 2006b] Ramana, K.V.; Fadl, A.A.; Tammali, R.; Reddy, A.B.; Chopra, A.K.; Srivastava, S.K. Aldose reductase mediates the lipopolysaccharide-induced release of inflammatory mediators in RAW264.7 murine macrophages (2006), J. Biol. Chem., 281, 33019-33029.
[Ramana 2007] Ramana, K.V.; Reddy, A.B.; Tammali, R.; Srivastava, S.K. Aldose reductase mediates endotoxin-induced production of nitric oxide and cytotoxicity in murine macrophages (2007), Free Radic. Biol. Med., 42, 1290-1302.
[Qiu 2008] Qiu, L.; Wu, X.; Chau, J.F.; Szeto, I.Y.; Tam, W.Y.; Guo, Z.; Chung, S.K.; Oates, P.J.; Chung, S.S.; Yang, J.Y. Aldose reductase regulates hepatic peroxisome proliferator-activated receptor alpha phosphorylation and activity to impact lipid homeostasis (2008), J. Biol. Chem., 283, 17175-17183.
[Fu 2007] Fu, J.; Tay, S.S.; Ling, E.A.; Dheen, S.T. Aldose reductase is implicated in high glucose-induced oxidative stress in mouse embryonic neural stem cells (2007), J. Neurochem., 103, 1654-1665.
[Srivastava 2009] Srivastava, S.; Vladykovskaya, E.; Barski, O.A.; Spite, M.; Kaiserova, K.; Petrash, J.M.; Chung, S.S.; Hunt, G.; Dawn, B.; Bhatnagar, A. Aldose reductase protects against early atherosclerotic lesion formation in apolipoprotein E-null mice (2009), Circ. Res., 105, 793-802.
[Takashima 2011] Takashima, Y.; Hatanaka, S.; Mizohata, E.; Nagata, N.; Fukunishi, Y.; Matsumura, H.; Urade, Y.; Inoue, T. Crystallization and preliminary X-ray diffraction analysis of mouse prostaglandin F2alpha synthase, AKR1B3 (2011), Acta Crystallogr. Sect. F, 67, 1630-1632.
[Chang 2016] Chang, K.C.; Shieh, B.; Petrash, J.M. Aldose reductase mediates retinal microglia activation (2016), Biochem. Biophys. Res. Commun., 473, 565-571.
[Baba 2013] Baba, S.P.; Hoetker, J.D.; Merchant, M.; Klein, J.B.; Cai, J.; Barski, O.A.; Conklin, D.J.; Bhatnagar, A. Role of aldose reductase in the metabolism and detoxification of carnosine-acrolein conjugates (2013), J. Biol. Chem., 288, 28163-28179.
[Li 2014] Li, L.; Chang, K.C.; Zhou, Y.; Shieh, B.; Ponder, J.; Abraham, A.D.; Ali, H.; Snow, A.; Petrash, J.M.; LaBarbera, D.V. Design of an amide N-glycoside derivative of beta-glucogallin: a stable, potent, and specific inhibitor of aldose reductase (2014), J. Med. Chem., 57, 71-77.
[Zhang 2016] Zhang, Q.; Bian, G.; Chen, P.; Liu, L.; Yu, C.; Liu, F.; Xue, Q.; Chung, S.K.; Song, B.; Ju, G.; Wang, J. Aldose reductase regulates microglia/macrophages polarization through the cAMP response element-binding protein after spinal cord injury in mice (2016), Mol. Neurobiol., 53, 662-676.
[Qiu 2013] Qiu, L.; Lin, J.; Ying, M.; Chen, W.; Yang, J.; Deng, T.; Chen, J.; Shi, D.; Yang, J.Y. Aldose reductase is involved in the development of murine diet-induced nonalcoholic steatohepatitis (2013), PLoS ONE, 8, e73591.
[Sonowal 2021] Sonowal, H.; Saxena, A.; Qiu, S.; Srivastava, S.; Ramana, K. Aldose reductase regulates doxorubicin-induced immune and inflammatory responses by activating mitochondrial biogenesis (2021), Eur. J. Pharmacol., 895, 173884 .
[Thiagarajan 2017] Thiagarajan, D.; O Shea, K.; Sreejit, G.; Ananthakrishnan, R.; Quadri, N.; Li, Q.; Schmidt, A.M.; Gabbay, K.; Ramasamy, R. Aldose reductase modulates acute activation of mesenchymal markers via the beta-catenin pathway during cardiac ischemia-reperfusion (2017), PLoS ONE, 12, e0188981 .
[Paidimuddala 2017] Paidimuddala, B.; Krishna Aradhyam, G.; Gummadi, S. A halotolerant aldose reductase from Debaryomyces nepalensis gene isolation, overexpression and biochemical characterization (2017), RSC Adv., 7, 20384-20393 .